Protein: COX2 (cytochrome c oxidase subunit II)
Species: Bos taurus
Database: PhosphoSitePlus regulatory sites
Protein type: EC 1.9.3.1; Energy Metabolism - oxidative phosphorylation; Membrane protein, integral; Membrane protein, multi-pass; Mitochondrial; Oxidoreductase
UniProt: P68530

Modified sites with a known effect (1):
- S126 phosphorylation: DSYMIPTsELKPGEL | domain COX2 | process: signaling pathway regulation | note: regualtion of electron transport chain | PMID 21771582
